Wortmannin
Chlorocebus aethiops, Comparative Toxicogenomics Database, MeSH D000077191

Wortmannin results in decreased phosphorylation of protein:
- AKT1 (PMID 12032135)

Interactions in context:
- Wortmannin inhibits the reaction [EGF protein results in increased phosphorylation of AKT1 protein] (PMID 20629186)
- Wortmannin inhibits the reaction [EGF protein promotes the reaction [YWHAB protein binds to PRPF19 protein]] (PMID 20629186)
- Wortmannin promotes the reaction [Tretinoin results in increased phosphorylation of MAPK14 protein] (PMID 12032135)
